Reaction catalysed:
- 5-nitroanthranilate + H2O + H(+) = 5-nitrosalicylate + NH4(+)
Rhea reactions: 5-nitroanthranilate + H2O + H(+) = 5-nitrosalicylate + NH4(+) (RHEA:28166)
Cofactors recorded on its proteins: Co(2+) (1), Mn(2+) (1), Zn(2+) (1), Fe(2+) (1), Ni(2+) (1)

Swiss-Prot proteins (1 in 1 organisms):
- Bradyrhizobium sp: naaA (D3WZ85)

This is EC 3.5.99.8, 5-nitroanthranilic acid aminohydrolase.
Other names: 5NAA deaminase
Class: Hydrolases (EC 3.-.-.-) > Acting on carbon-nitrogen bonds, other than peptide bonds (EC 3.5.-.-) > In other compounds (EC 3.5.99.-)
Comments:
- The enzyme catalyzes the initial step in biodegradation of 5-nitroanthranilic acid by Bradyrhizobium sp. strain JS329.
